Olfr906 (MGI:MGI:3030740)
Organism: Mus musculus
Type: Gene Ontology causal activity model

Annotated activities:
- Or8b1 acts causally upstream of or within G protein-coupled receptor signaling pathway [PMID 14611657]
- Or8b1 acts causally upstream of or within sensory perception of smell [PMID 14611657]
- Or8b1 has olfactory receptor activity [PMID 14611657]
Other statements:
- Or8b1 (located in membrane) [PMID 14611657]